Other reactions (part 35 of 36)

ModelSEED model template for human. Each reaction is followed by the functional roles that bring it into a model.

H2O + NADP + 9-octadecenal <=> NADPH + 4 H+ + 6,9-linoleate (rxn36466; gapfilling)
H2O + NAD + 9-octadecenal <=> NADH + 4 H+ + 6,9-linoleate (rxn36467; gapfilling)
H2O + NADP + 9-octadecenal <=> NADPH + 4 H+ + Linoleate (rxn36468; gapfilling)
H2O + NAD + 9-octadecenal <=> NADH + 4 H+ + Linoleate (rxn36469; gapfilling)
H2O + NADP + 9-octadecenal <=> NADPH + 6 H+ + Linolenate (rxn36470; gapfilling)
H2O + NAD + 9-octadecenal <=> NADH + 6 H+ + Linolenate (rxn36471; gapfilling)
H2O + NADP + 9-octadecenal <=> NADPH + 2 H+ + Oleate (rxn36472; gapfilling)
H2O + NADP + 9-octadecenal => NADPH + ocdca (rxn36473; gapfilling)
H2O + NAD + 9-octadecenal <=> NADH + 2 H+ + Oleate (rxn36474; gapfilling)
H2O + NAD + 9-octadecenal => NADH + ocdca (rxn36475; gapfilling)
H2O + NADP + Fluoroacetaldehyde <=> NADPH + 2 H+ + HFA (rxn36476; gapfilling)
H2O + NADP + (E)-2-penten-1-al => NADPH + Valerate (rxn36481; gapfilling)
H2O + NAD + (E)-2-penten-1-al => NADH + Valerate (rxn36482; gapfilling)
H2O + NADP + (15Z)-tetracos-15-enal <=> NADPH + 2 H+ + Nervonic acid (rxn36487; gapfilling)
H2O + NAD + (15Z)-tetracos-15-enal <=> NADH + 2 H+ + Nervonic acid (rxn36488; gapfilling)
H2O + NADP + (15Z)-tetracos-15-enal => NADPH + tetracosanoate (rxn36489; gapfilling)
H2O + NAD + (15Z)-tetracos-15-enal => NADH + tetracosanoate (rxn36490; gapfilling)
H2O + NADP + tetracosanal <=> NADPH + 4 H+ + Nervonic acid (rxn36491; gapfilling)
H2O + NAD + tetracosanal <=> NADH + 4 H+ + Nervonic acid (rxn36492; gapfilling)
H2O + NADP + docosanal <=> NADPH + 4 H+ + Erucic acid (rxn36493; gapfilling)
H2O + NAD + docosanal <=> NADH + 4 H+ + Erucic acid (rxn36494; gapfilling)
H2O + NADP + 1-Octanal <=> NADPH + 2 H+ + octanoate (rxn36495; gapfilling)
NADPH + octanoate => H2O + NADP + 6 H+ + alpha-Tolualdehyde (rxn36496; gapfilling)
NADH + octanoate => H2O + NAD + 6 H+ + alpha-Tolualdehyde (rxn36497; gapfilling)
H2O + NADP + D-Lactaldehyde <=> NADPH + 2 H+ + D-Lactate (rxn36498; gapfilling)
H2O + NADP + D-Lactaldehyde <=> NADPH + 2 H+ + L-Lactate (rxn36499; gapfilling)
H2O + NAD + D-Lactaldehyde <=> NADH + 2 H+ + L-Lactate (rxn36500; gapfilling)
H2O + NADP + D-Lactaldehyde => NADPH + Pyruvate + 4 H+ (rxn36501; gapfilling)
H2O + NAD + D-Lactaldehyde => NADH + Pyruvate + 4 H+ (rxn36502; gapfilling)
H2O + NADP + Decanal <=> NADPH + 2 H+ + Decanoate (rxn36505; gapfilling)
H2O + NADP + Heptanal <=> NADPH + 2 H+ + HPA (rxn36514; gapfilling)
H2O + NADP + hexacosanal <=> NADPH + 2 H+ + hexacosanoate (rxn36515; gapfilling)
H2O + NADP + 20-hexacosenal => NADPH + hexacosanoate (rxn36516; gapfilling)
H2O + NAD + 20-hexacosenal => NADH + hexacosanoate (rxn36517; gapfilling)
H2O + NADP + 5-hexacosenal => NADPH + hexacosanoate (rxn36518; gapfilling)
H2O + NAD + 5-hexacosenal => NADH + hexacosanoate (rxn36519; gapfilling)
H2O + NADP + 2 H+ + 17,20-hexacosadienal => NADPH + hexacosanoate (rxn36520; gapfilling)
H2O + NAD + 2 H+ + 17,20-hexacosadienal => NADH + hexacosanoate (rxn36521; gapfilling)
H2O + NADP + octacosanal <=> NADPH + 2 H+ + montanate (rxn36522; gapfilling)
H2O + NADP + 5-octacosenal => NADPH + montanate (rxn36523; gapfilling)
H2O + NAD + 5-octacosenal => NADH + montanate (rxn36524; gapfilling)
H2O + NADP + 19-octacosenal => NADPH + montanate (rxn36525; gapfilling)
H2O + NAD + 19-octacosenal => NADH + montanate (rxn36526; gapfilling)
H2O + NADP + 2 H+ + 19,22-octacosadienal => NADPH + montanate (rxn36527; gapfilling)
H2O + NAD + 2 H+ + 19,22-octacosadienal => NADH + montanate (rxn36528; gapfilling)
H2O + NADP + 2 H+ + 16,19-octacosadienal => NADPH + montanate (rxn36529; gapfilling)
H2O + NAD + 2 H+ + 16,19-octacosadienal => NADH + montanate (rxn36530; gapfilling)
H2O + NADP + tetradecanal <=> NADPH + 2 H+ + Myristic acid (rxn36531; gapfilling)
H2O + NADP + triacontanal <=> NADPH + 2 H+ + melissate (rxn36532; gapfilling)
H2O + NADP + 2 H+ + 21,24-triacontadienal => NADPH + melissate (rxn36533; gapfilling)
H2O + NAD + 2 H+ + 21,24-triacontadienal => NADH + melissate (rxn36534; gapfilling)
H2O + NADP + 5-triacontenal => NADPH + melissate (rxn36535; gapfilling)
H2O + NAD + 5-triacontenal => NADH + melissate (rxn36536; gapfilling)
H2O + NADP + 16-triacontenal => NADPH + melissate (rxn36537; gapfilling)
H2O + NAD + 16-triacontenal => NADH + melissate (rxn36538; gapfilling)
H2O + NADP + docosanal <=> NADPH + 2 H+ + Docosanoate (rxn36539; gapfilling)
H2O + NAD + docosanal <=> NADH + 2 H+ + Docosanoate (rxn36540; gapfilling)
H2O + NADP + Dodecanal <=> NADPH + 2 H+ + ddca (rxn36541; gapfilling)
H2O + NADP + dotriacontanal <=> NADPH + 2 H+ + dotriacontanoate (rxn36542; gapfilling)
H2O + NAD + dotriacontanal <=> NADH + 2 H+ + dotriacontanoate (rxn36543; gapfilling)
H2O + NADP + eicosanal <=> NADPH + 8 H+ + 8,11,14-Icosatrienoate (rxn36544; gapfilling)
H2O + NAD + eicosanal <=> NADH + 8 H+ + 8,11,14-Icosatrienoate (rxn36545; gapfilling)
H2O + NADP + eicosanal <=> NADPH + 10 H+ + eicosatetraenoate (rxn36546; gapfilling)
H2O + NAD + eicosanal <=> NADH + 10 H+ + eicosatetraenoate (rxn36547; gapfilling)
H2O + NADP + eicosanal <=> NADPH + 6 H+ + 11Z, 13Z-eicosadienoate (rxn36548; gapfilling)
H2O + NAD + eicosanal <=> NADH + 6 H+ + 11Z, 13Z-eicosadienoate (rxn36549; gapfilling)
H2O + NADP + eicosanal <=> NADPH + 6 H+ + 11E, 13E-eicosadienoate (rxn36550; gapfilling)
H2O + NAD + eicosanal <=> NADH + 6 H+ + 11E, 13E-eicosadienoate (rxn36551; gapfilling)
H2O + NADP + eicosanal <=> NADPH + 6 H+ + (11Z,13E)-eicosadienoate (rxn36552; gapfilling)
H2O + NAD + eicosanal <=> NADH + 6 H+ + (11Z,13E)-eicosadienoate (rxn36553; gapfilling)
H2O + NADP + eicosanal <=> NADPH + 6 H+ + (11E,13Z)-eicosadienoate (rxn36554; gapfilling)
H2O + NAD + eicosanal <=> NADH + 6 H+ + (11E,13Z)-eicosadienoate (rxn36555; gapfilling)
H2O + NADP + tetracosanal <=> NADPH + 2 H+ + tetracosanoate (rxn36556; gapfilling)
H2O + NAD + tetracosanal <=> NADH + 2 H+ + tetracosanoate (rxn36557; gapfilling)
H2O + NADP + tetradecanal <=> NADPH + 6 H+ + 3,5-tetradecadienoate (rxn36558; gapfilling)
H2O + NAD + tetradecanal <=> NADH + 6 H+ + 3,5-tetradecadienoate (rxn36559; gapfilling)
H2O + NADP + tetratriacontanal <=> NADPH + 2 H+ + geddate (rxn36560; gapfilling)
H2O + NAD + tetratriacontanal <=> NADH + 2 H+ + geddate (rxn36561; gapfilling)
H2O + NADP + (3Z)-nonenal => NADPH + Nonanoate (rxn36589; gapfilling)
H2O + NAD + (3Z)-nonenal => NADH + Nonanoate (rxn36590; gapfilling)
H2O + NADP + pentanal <=> NADPH + 2 H+ + Valerate (rxn36641; gapfilling)
H2O + NADP + L-Lactaldehyde <=> NADPH + 2 H+ + D-Lactate (rxn36644; gapfilling)
H2O + NAD + L-Lactaldehyde <=> NADH + 2 H+ + D-Lactate (rxn36645; gapfilling)
H2O + NADP + 2-Oxopropanal <=> NADPH + D-Lactate (rxn36646; gapfilling)
H2O + NAD + 2-Oxopropanal <=> NADH + D-Lactate (rxn36647; gapfilling)
H2O + NADP + hexanal <=> NADPH + 2 H+ + Hexanoate (rxn36648; gapfilling)
H2O + NADP + 2-Oxopropanal <=> NADPH + L-Lactate (rxn36651; gapfilling)
H2O + NAD + 2-Oxopropanal <=> NADH + L-Lactate (rxn36652; gapfilling)
H2O + NADP + L-Lactaldehyde => NADPH + Pyruvate + 4 H+ (rxn36653; gapfilling)
H2O + NAD + L-Lactaldehyde => NADH + Pyruvate + 4 H+ (rxn36654; gapfilling)
H2O + N-Acetyl-L-glutamate <=> L-Glutamate + Acetate (rxn36655; gapfilling)
H2O + N-Acetylmethionine <=> Acetate + L-Methionine (rxn36656; gapfilling)
CTP + H+ + distearoyl phosphatidate <=> PPi + CDP-1,2-dioctadecanoylglycerol (rxn36659; gapfilling)
H2O + D-Alanine + Vitamin K1 => NH3 + Pyruvate + Phytonadiol (rxn36671; gapfilling)
H2O + D-Alanine + 2-Demethylmenaquinone 8 => NH3 + Pyruvate + 2-Demethylmenaquinol 8 (rxn36672; gapfilling)
H2O + D-Alanine + Ubiquinone-8 <=> NH3 + Pyruvate + Ubiquinol-8 (rxn36673; gapfilling)
H2O + D-Alanine + Ubiquinone-9 <=> NH3 + Pyruvate + ubiquinol(9) (rxn36674; gapfilling)
H2O + D-Alanine + Ubidecarenone <=> NH3 + Pyruvate + ubiquinol(10) (rxn36675; gapfilling)
CTP + Deoxycytidine => H+ + CDP + dCMP (rxn36681; gapfilling)
dATP + Deoxycytidine => H+ + dADP + dCMP (rxn36682; gapfilling)
dCTP + Deoxycytidine => H+ + dCMP + dCDP (rxn36683; gapfilling)
dGTP + Deoxycytidine => H+ + dCMP + dGDP (rxn36684; gapfilling)
dUTP + Deoxycytidine => H+ + dCMP + dUDP (rxn36685; gapfilling)
GTP + Deoxycytidine => GDP + H+ + dCMP (rxn36686; gapfilling)
ITP + Deoxycytidine => H+ + IDP + dCMP (rxn36687; gapfilling)
TTP + Deoxycytidine => H+ + dCMP + dTDP (rxn36688; gapfilling)
UTP + Deoxycytidine => UDP + H+ + dCMP (rxn36689; gapfilling)
Butyryl-CoA + 1,2-dibutyrin => CoA + Tributyrin (rxn36690; gapfilling)
Palmitoyl-CoA + 1,2-dipalmitoylglycerol => CoA + glycerol tripalmitate (rxn36691; gapfilling)
ATP + 1,2-dipalmitoylglycerol => ADP + H+ + dipalmitoyl phosphatidate (rxn36694; gapfilling)
S-Dihydroorotate + Vitamin K1 => Orotate + Phytonadiol (rxn36696; gapfilling)
S-Dihydroorotate + 2-Demethylmenaquinone 8 => Orotate + 2-Demethylmenaquinol 8 (rxn36697; gapfilling)
S-Dihydroorotate + Ubiquinone-9 => Orotate + ubiquinol(9) (rxn36698; gapfilling)
S-Dihydroorotate + Ubidecarenone => Orotate + ubiquinol(10) (rxn36699; gapfilling)
D-Lactate + Vitamin K1 => Pyruvate + Phytonadiol (rxn36705; gapfilling)
D-Lactate + 2-Demethylmenaquinone 8 => Pyruvate + 2-Demethylmenaquinol 8 (rxn36706; gapfilling)
D-Lactate + Ubiquinone-9 <=> Pyruvate + ubiquinol(9) (rxn36707; gapfilling)
D-Lactate + Ubidecarenone <=> Pyruvate + ubiquinol(10) (rxn36708; gapfilling)
CDPethanolamine + 1,2-dipalmitoylglycerol => CMP + H+ + 1,2-dipalmitoyl-phosphatidyl-ethanolamine (rxn36716; gapfilling)
ATP + L-Glutamate + 5,10-methylenetetrahydropteroyl tri-L-glutamate => ADP + Phosphate + H+ + 5,10-methylenetetrahydropteroyl tetra-L-glutamate (rxn36719; gapfilling)
ATP + L-Glutamate + 5,10-methylenetetrahydropteroyl tetra-L-glutamate => ADP + Phosphate + H+ + 5,10-methylenetetrahydropteroyl penta-L-glutamate (rxn36720; gapfilling)
NADP + beta-D-Fructose <=> NADPH + H+ + 5-Dehydro-D-fructose (rxn36725; gapfilling)
beta-D-Glucose + Ubiquinone-8 => Gluconolactone + Ubiquinol-8 (rxn36726; gapfilling)
beta-D-Glucose + Ubiquinone-9 => Gluconolactone + ubiquinol(9) (rxn36727; gapfilling)
beta-D-Glucose + Ubidecarenone => Gluconolactone + ubiquinol(10) (rxn36728; gapfilling)
beta-D-Glucose <=> beta-D-Fructose (rxn36732; gapfilling)
ATP + alpha-D-Glucose => ADP + H+ + D-Hexose 6-phosphate (rxn36735; gapfilling)
ATP + beta-D-Fructose => ADP + H+ + D-Hexose 6-phosphate (rxn36736; gapfilling)
ATP + alpha-D-Mannose => ADP + H+ + D-Hexose 6-phosphate (rxn36738; gapfilling)
ATP + beta-D-Glucose => ADP + H+ + D-Hexose 6-phosphate (rxn36739; gapfilling)
O2 + 4 Quinol => 2 H2O + 4 p-Benzosemiquinone (rxn36752; gapfilling)
O2 + 4 Catechol => 2 H2O + 4 o-Benzosemiquinone (rxn36753; gapfilling)
H2O + 1-(9Z,12Z-octadecadienoyl)-sn-glycero-3-phosphocholine <=> H+ + Glycerophosphocholine + Linoleate (rxn36755; gapfilling)
L-Malate + Vitamin K1 => Oxaloacetate + Phytonadiol (rxn36757; gapfilling)
L-Malate + p-Benzosemiquinone => Oxaloacetate + H+ + Quinol (rxn36758; gapfilling)
L-Malate + 2-Demethylmenaquinone 8 => Oxaloacetate + 2-Demethylmenaquinol 8 (rxn36759; gapfilling)
L-Malate + Ubiquinone-9 <=> Oxaloacetate + ubiquinol(9) (rxn36761; gapfilling)
L-Malate + Ubidecarenone <=> Oxaloacetate + ubiquinol(10) (rxn36762; gapfilling)
NADP + D-Mannitol <=> NADPH + H+ + beta-D-Fructose (rxn36770; gapfilling)
NAD + D-Mannitol <=> NADH + H+ + beta-D-Fructose (rxn36771; gapfilling)
NADH + H+ + Ubiquinone-9 => NAD + ubiquinol(9) (rxn36772; gapfilling)
NADH + H+ + Ubidecarenone => NAD + ubiquinol(10) (rxn36773; gapfilling)
NADPH + H+ + 2-Hexaprenyl-3-methyl-6-methoxy-1,4-benzoquinone => NADP + 2-hexaprenyl-3-methyl-6-methoxy-1,4-benzoquinol (rxn36779; gapfilling)
NADH + H+ + 2-Hexaprenyl-3-methyl-6-methoxy-1,4-benzoquinone => NAD + 2-hexaprenyl-3-methyl-6-methoxy-1,4-benzoquinol (rxn36780; gapfilling)
NADPH + H+ + Vitamin K1 => NADP + Phytonadiol (rxn36783; gapfilling)
NADPH + p-Benzosemiquinone => NADP + Quinol (rxn36784; gapfilling)
NADH + p-Benzosemiquinone => NAD + Quinol (rxn36785; gapfilling)
NADPH + beta-Tocopherol <=> NADP + H+ + 2,3-Dimethyl-5-phytylquinol (rxn36786; gapfilling)
NADH + beta-Tocopherol <=> NAD + H+ + 2,3-Dimethyl-5-phytylquinol (rxn36787; gapfilling)
NADPH + delta-Tocopherol <=> NADP + 7 H+ + 2-methyl-6-geranylgeranyl-1,4-benzoquinol (rxn36794; gapfilling)
NADH + delta-Tocopherol <=> NAD + 7 H+ + 2-methyl-6-geranylgeranyl-1,4-benzoquinol (rxn36795; gapfilling)
NADPH + H+ + DMK-6 => NADP + DMKH2-6 (rxn36796; gapfilling)
NADH + H+ + DMK-6 => NAD + DMKH2-6 (rxn36797; gapfilling)
NADPH + H+ + DMK-7 => NADP + DMKH2-7 (rxn36798; gapfilling)
NADH + H+ + DMK-7 => NAD + DMKH2-7 (rxn36799; gapfilling)
NADPH + H+ + DMK-9 => NADP + DMKH2-9 (rxn36800; gapfilling)
NADH + H+ + DMK-9 => NAD + DMKH2-9 (rxn36801; gapfilling)
NADPH + H+ + DMK-10 => NADP + DMKH2-10 (rxn36802; gapfilling)
NADH + H+ + DMK-10 => NAD + DMKH2-10 (rxn36803; gapfilling)
NADPH + H+ + DMK-11 => NADP + DMKH2-11 (rxn36804; gapfilling)
NADH + H+ + DMK-11 => NAD + DMKH2-11 (rxn36805; gapfilling)
NADPH + H+ + DMK-12 => NADP + demethylmenaquinol-12 (rxn36806; gapfilling)
NADH + H+ + DMK-12 => NAD + demethylmenaquinol-12 (rxn36807; gapfilling)
NADPH + H+ + DMK-13 => NADP + DMKH2-13 (rxn36808; gapfilling)
NADH + H+ + DMK-13 => NAD + DMKH2-13 (rxn36809; gapfilling)
NADH + H+ + Menaquinone6 => NAD + Menaquinol6 (rxn36810; gapfilling)
NADPH + H+ + Menaquinone 7 => NADP + MKH2-7 (rxn36811; gapfilling)
NADPH + H+ + MK-9 => NADP + MKH2-9 (rxn36812; gapfilling)
NADH + H+ + MK-9 => NAD + MKH2-9 (rxn36813; gapfilling)
NADPH + H+ + MK-10 => NADP + MKH2-10 (rxn36816; gapfilling)
NADH + H+ + MK-10 => NAD + MKH2-10 (rxn36817; gapfilling)
NADPH + H+ + MK-11 => NADP + MKH2-11 (rxn36818; gapfilling)
NADH + H+ + MK-11 => NAD + MKH2-11 (rxn36819; gapfilling)
NADPH + H+ + MK-12 => NADP + MKH2-12 (rxn36820; gapfilling)
NADH + H+ + MK-12 => NAD + MKH2-12 (rxn36821; gapfilling)
NADPH + H+ + MK-13 => NADP + MKH2-13 (rxn36822; gapfilling)
NADH + H+ + MK-13 => NAD + MKH2-13 (rxn36823; gapfilling)
NADP + 2-Octaprenyl-6-methoxy-1,4-benzoquinol => NADPH + 7 H+ + chlorobiumquinone (rxn36836; gapfilling)
NAD + 2-Octaprenyl-6-methoxy-1,4-benzoquinol => NADH + 7 H+ + chlorobiumquinone (rxn36837; gapfilling)
NADPH + H+ + Ubiquinone-9 => NADP + ubiquinol(9) (rxn36840; gapfilling)
NADPH + H+ + Ubidecarenone => NADP + ubiquinol(10) (rxn36841; gapfilling)
NADPH + delta-Tocopherol <=> NADP + H+ + 2-Methyl-6-phytylquinol (rxn36844; gapfilling)
NADH + delta-Tocopherol <=> NAD + H+ + 2-Methyl-6-phytylquinol (rxn36845; gapfilling)
NADPH + gamma-Tocopherol <=> NADP + H+ + 2,3-Dimethyl-5-phytylquinol (rxn36846; gapfilling)
NADH + gamma-Tocopherol <=> NAD + H+ + 2,3-Dimethyl-5-phytylquinol (rxn36847; gapfilling)
NADPH + H+ + Ubiquinone-6 => NADP + QH2 (rxn36849; gapfilling)
NADH + H+ + Ubiquinone-6 => NAD + Ubiquinol-6 (rxn36851; gapfilling)
NADH + H+ + Menaquinone 7 => NAD + MKH2-7 (rxn36889; gapfilling)
H2O + dADP => Phosphate + H+ + dAMP (rxn36934; gapfilling)
H2O + dUDP => Phosphate + H+ + dUMP (rxn36935; gapfilling)
H2O + phosphatidylglycerophosphate (dioctadecanoyl, n-C18:0) <=> Phosphate + phosphatidylglycerol (dioctadecanoyl, n-C18:0) (rxn36936; gapfilling)
H2O + 1,2-dipalmitoyl-phosphatidylglycerol-phosphate <=> Phosphate + 1,2-dihexadecanoyl-sn-glycero-3-phospho-(1'-sn-glycerol) (rxn36937; gapfilling)
Glycerol-3-phosphate + CDP-1,2-dioctadecanoylglycerol => CMP + H+ + phosphatidylglycerophosphate (dioctadecanoyl, n-C18:0) (rxn36951; gapfilling)
H+ + phosphatidylserine (dioctadecanoyl, n-C18:0) => CO2 + phosphatidylethanolamine (dioctadecanoyl, n-C18:0) (rxn36958; gapfilling)
H+ + 1,2-dipalmitoyl-phosphatidylserine => CO2 + 1,2-dipalmitoyl-phosphatidyl-ethanolamine (rxn36959; gapfilling)
H+ + 1-Hexadecanoyl-2-(9Z-octadecenoyl)-sn-glycero-3-phosphoserine => CO2 + 1-Hexadecanoyl-2-(9Z-octadecenoyl)-sn-glycero-3-phosphoethanolamine (rxn36960; gapfilling)
H+ + 1-16:0-2-18:2-phosphatidylserine => CO2 + 1-16:0-2-18:2-phosphatidylethanolamine (rxn36961; gapfilling)
H+ + 1-16:0-2-18:3-phosphatidylserine => CO2 + 1-16:0-2-18:3-phosphatidylethanolamine (rxn36962; gapfilling)
H+ + 1-(9Z-hexadecenoyl)-2-(9Z,12Z,15Z-octadecatrienoyl)-sn-glycero-3-phosphoserine => CO2 + 1-(9Z-hexadecenoyl)-2-(9Z,12Z,15Z-octadecatrienoyl)-sn-glycero-3-phosphoethanolamine (rxn36963; gapfilling)
H+ + 1-18:0-2-18:1-phosphatidylserine => CO2 + 1-18:0-2-18:1-phosphatidylethanolamine (rxn36964; gapfilling)
H+ + 1-18:0-2-18:2-phosphatidylserine => CO2 + 1-18:0-2-18:2-phosphatidylethanolamine (rxn36965; gapfilling)
H+ + 1-18:0-2-18:3-phosphatidylserine => CO2 + 1-18:0-2-18:3-phosphatidylethanolamine (rxn36966; gapfilling)
H+ + 1-(9Z-octadecenoyl)-2-(9Z,12Z-octadecadienoyl)-sn-glycero-3-phosphoserine => CO2 + 1-(9Z-octadecenoyl)-2-(9Z,12Z-octadecadienoyl)-sn-glycero-3-phosphoethanolamine (rxn36967; gapfilling)
H+ + 1,2-(9Z,12Z,15Z-octadecatrienoyl)-sn-glycero-3-phosphoserine => CO2 + 1,2-(9Z,12Z,15Z-octadecatrienoyl)-sn-glycero-3-phosphoethanolamine (rxn36968; gapfilling)
H+ + 1-20:0-2-18:2-phosphatidylserine => CO2 + 1-20:0-2-18:2-phosphatidylethanolamine (rxn36969; gapfilling)
H+ + 1-(11Z-eicosenoyl)-2-(9Z,12Z-octadecadienoyl)-sn-glycero-3-phosphoserine => CO2 + 1-(11Z-eicosenoyl)-2-(9Z,12Z-octadecadienoyl)-sn-glycero-3-phosphoethanolamine (rxn36970; gapfilling)
H+ + 1-20:0-2-18:3-phosphatidylserine => CO2 + 1-20:0-2-18:3-phosphatidylethanolamine (rxn36971; gapfilling)
H+ + 1-(11Z-eicosenoyl)-2-(9Z,12Z,15Z-octadecadienoyl)-sn-glycero-3-phosphoserine => CO2 + 1-(11Z-eicosenoyl)-2-(9Z,12Z,15Z-octadecatrienoyl)-sn-glycero-3-phosphoethanolamine (rxn36972; gapfilling)
H+ + 1-(11Z,14Z-eicosadienoyl)-2-(9Z,12Z-octadecatrienoyl)-sn-glycero-3-phosphoserine => CO2 + 1-(11Z,14Z-eicosadienoyl)-2-(9Z,12Z-octadecadienoyl)-sn-glycero-3-phosphoethanolamine (rxn36973; gapfilling)
H+ + 1-(11Z,14Z-eicosadienoyl)-2-(9Z,12Z,15Z-octadecadienoyl)-sn-glycero-3-phosphoserine => CO2 + 1-(11Z,14Z-eicosadienoyl)-2-(9Z,12Z,15Z-octadecatrienoyl)-sn-glycero-3-phosphoethanolamine (rxn36974; gapfilling)
H+ + 1-(11Z,14Z,17Z-eicosatrienoyl)-2-(9Z,12Z,15Z-octadecadienoyl)-sn-glycero-3-phosphoserine => CO2 + 1-(11Z,14Z,17Z-eicosatrienoyl)-2-(9Z,12Z,15Z-octadecatrienoyl)-sn-glycero-3-phosphoethanolamine (rxn36975; gapfilling)
H+ + 1-22:0-2-18:3-phosphatidylserine => CO2 + 1-22:0-2-18:3-phosphatidylethanolamine (rxn36976; gapfilling)
H+ + 1-24:0-2-18:2-phosphatidylserine => CO2 + 1-24:0-2-18:2-phosphatidylethanolamine (rxn36977; gapfilling)
H+ + 1-24:0-2-18:3-phosphatidylserine => CO2 + 1-24:0-2-18:3-phosphatidylethanolamine (rxn36978; gapfilling)
H+ + 1-(15Z-tetracosenoyl)-2-(9Z,12Z-octadecadienoyl)-sn-glycero-3-phosphoserine => CO2 + 1-(15Z-tetracosenoyl)-2-(9Z,12Z-octadecadienoyl)-sn-glycero-3-phosphoethanolamine (rxn36979; gapfilling)
H+ + 1-(15Z-tetracosenoyl)-2-(9Z,12Z,15Z-octadecadienoyl)-sn-glycero-3-phosphoserine => CO2 + 1-(15Z-tetracosenoyl)-2-(9Z,12Z,15Z-octadecatrienoyl)-sn-glycero-3-phosphoethanolamine (rxn36980; gapfilling)
L-Serine + CDP-1,2-dioctadecanoylglycerol => CMP + H+ + phosphatidylserine (dioctadecanoyl, n-C18:0) (rxn37004; gapfilling)
L-Serine + CDP-1,2-dipalmitoylglycerol => CMP + H+ + 1,2-dipalmitoyl-phosphatidylserine (rxn37005; gapfilling)
H2O + 1,2-dihexadecanoyl-sn-glycero-3-phosphocholine => H+ + Phosphocholine + 1,2-dipalmitoylglycerol (rxn37010; gapfilling)
NADP + L-Proline <=> NADPH + 2 H+ + 1-Pyrroline-2-carboxylate (rxn37012; gapfilling)
NAD + L-Proline <=> NADH + 2 H+ + 1-Pyrroline-2-carboxylate (rxn37013; gapfilling)
2 NADPH + 2 H+ + 4-Nitrobenzoic acid <=> H2O + 2 NADP + 4-hydroxylaminobenzoate (rxn37016; gapfilling)
2 NADH + 2 H+ + 4-Nitrobenzoic acid <=> H2O + 2 NAD + 4-hydroxylaminobenzoate (rxn37017; gapfilling)
ATP + beta-D-Ribofuranose => ADP + H+ + ribose-5-phosphate (rxn37018; gapfilling)
beta-D-Ribofuranose <=> D-Ribulose (rxn37019; gapfilling)
5 H+ + IdB 1027 <=> (-)-Epicatechin (rxn37029; gapfilling)
H2O + NADP + 3-sulfopropaldehyde <=> NADPH + 2 H+ + 3-sulfopropanoate (rxn37031; gapfilling)
H2O + NAD + 3-sulfopropaldehyde <=> NADH + 2 H+ + 3-sulfopropanoate (rxn37032; gapfilling)
2 H2O + NADP + delta1-Piperideine-6-L-carboxylate <=> NADPH + H+ + L-2-Aminoadipate (rxn37033; gapfilling)
Ethanol + Ubiquinone-8 <=> Acetaldehyde + Ubiquinol-8 (rxn37034; gapfilling)
Ethanol + Ubiquinone-9 <=> Acetaldehyde + ubiquinol(9) (rxn37035; gapfilling)
Ethanol + Ubidecarenone <=> Acetaldehyde + ubiquinol(10) (rxn37036; gapfilling)
NADP + DPR <=> NADPH + H+ + DPX (rxn37037; gapfilling)
NAD + DPR <=> NADH + H+ + DPX (rxn37038; gapfilling)
NADPH + H+ + DPX <=> NADP + decaprenylphosphoryl-beta-D-arabinofuranose (rxn37039; gapfilling)
NADH + H+ + DPX <=> NAD + decaprenylphosphoryl-beta-D-arabinofuranose (rxn37040; gapfilling)
D-Proline + Ubiquinone-8 => H+ + 1-Pyrroline-2-carboxylate + Ubiquinol-8 (rxn37041; gapfilling)
D-Proline + Ubiquinone-9 => H+ + 1-Pyrroline-2-carboxylate + ubiquinol(9) (rxn37042; gapfilling)
D-Proline + Ubidecarenone => H+ + 1-Pyrroline-2-carboxylate + ubiquinol(10) (rxn37043; gapfilling)
H+ + Nitrate + Phytonadiol => H2O + Nitrite + Vitamin K1 (rxn37044; gapfilling)
H+ + Nitrate + 2-Demethylmenaquinol 8 => H2O + Nitrite + 2-Demethylmenaquinone 8 (rxn37045; gapfilling)
H+ + Nitrate + ubiquinol(9) => H2O + Nitrite + Ubiquinone-9 (rxn37046; gapfilling)
H+ + Nitrate + ubiquinol(10) => H2O + Nitrite + Ubidecarenone (rxn37047; gapfilling)
Formate + H+ + Vitamin K1 => CO2 + Phytonadiol (rxn37048; gapfilling)
Formate + H+ + 2-Demethylmenaquinone 8 => CO2 + 2-Demethylmenaquinol 8 (rxn37049; gapfilling)
Formate + H+ + Ubiquinone-8 => CO2 + Ubiquinol-8 (rxn37050; gapfilling)
Formate + H+ + Ubiquinone-9 => CO2 + ubiquinol(9) (rxn37051; gapfilling)
Formate + H+ + Ubidecarenone => CO2 + ubiquinol(10) (rxn37052; gapfilling)
H2O + Pyruvate + Ubiquinone-9 => CO2 + Acetate + ubiquinol(9) (rxn37076; gapfilling)
H2O + Pyruvate + Ubidecarenone => CO2 + Acetate + ubiquinol(10) (rxn37077; gapfilling)
UDP-glucose + SALC <=> UDP + H+ + 2-O-beta-glucopyranosylsalicylic acid (rxn37086; gapfilling)
UDP-glucose + SALC <=> UDP + 2-hydroxybenzoic acid glucose ester (rxn37087; gapfilling)
UDP-glucose + Benzoate <=> UDP + benzenecarboxylic acid beta-D-glucose ester (rxn37088; gapfilling)
UDP-glucose + Gentisate <=> UDP + H+ + 2,5-dihydroxybenzoate 5-O-beta-D-glucoside (rxn37091; gapfilling)
UDP-glucose + di-trans,poly-cis-Undecaprenyl phosphate <=> UMP + alpha-D-glucopyranosyl-diphosphoundecaprenol (rxn37093; gapfilling)
UDP-glucose + alpha-D-glucopyranosyl-diphosphoundecaprenol <=> UDP + H+ + D-Glc-beta-(1,4)-Glc-alpha-1-diphosphoundecaprenol (rxn37094; gapfilling)
UDP-glucose + GlcA-beta-(1,2)-D-Man-alpha-(1,3)-D-Glc-beta-(1,4)-Glc-alpha-1-diphosphoundecaprenol <=> UDP + H+ + Glc-alpha-(1,4)-GlcA-beta-(1,2)-D-Man-alpha-(1,3)-D-Glc-beta-(1,4)-Glc-alpha-1-diphosphoundecaprenol (rxn37095; gapfilling)
UDP-glucose + Glc-alpha-(1,4)-GlcA-beta-(1,2)-D-Man-alpha-(1,3)-D-Glc-beta-(1,4)-Glc-alpha-1-diphosphoundecaprenol <=> UDP + H+ + Glc-beta-(1,6)-Glc-alpha-(1,4)-GlcA-beta-(1,2)-D-Man-alpha-(1,3)-D-Glc-beta-(1,4)-Glc-alpha-1-diphosphoundecaprenol (rxn37096; gapfilling)
UDP-glucose + Anthranilate <=> UDP + 1-O-beta-D-Glucopyranosyl anthranilate (rxn37097; gapfilling)
UDP-glucose + 3-Phosphoglycerate <=> UDP + H+ + 2-O-(alpha-D-Glucopyranosyl)-3-phospho-D-glycerate (rxn37102; gapfilling)
NADH + H+ + 2,5-diketo-D-gluconate <=> NAD + L-Sorbosonate (rxn37103; gapfilling)
UDP-glucose + Cholesterol <=> UDP + H+ + Cholesteryl-beta-D-glucoside (rxn37109; gapfilling)
O2 + Methane + Phytonadiol => H2O + Methanol + Vitamin K1 (rxn37113; gapfilling)
O2 + H+ + Quinol + Methane => H2O + Methanol + p-Benzosemiquinone (rxn37114; gapfilling)
O2 + Methane + 2-Demethylmenaquinol 8 => H2O + Methanol + 2-Demethylmenaquinone 8 (rxn37115; gapfilling)
O2 + Methane + Ubiquinol-8 => H2O + Methanol + Ubiquinone-8 (rxn37117; gapfilling)
O2 + Methane + ubiquinol(9) => H2O + Methanol + Ubiquinone-9 (rxn37118; gapfilling)
O2 + Methane + ubiquinol(10) => H2O + Methanol + Ubidecarenone (rxn37119; gapfilling)
2 Vitamin K1 + 9,9'-Di-cis-zeta-carotene => 2 Phytonadiol + 7,9,7',9'-Tetra-cis-lycopene (rxn37128; gapfilling)
9,9'-Di-cis-zeta-carotene + 2 2-Demethylmenaquinone 8 => 7,9,7',9'-Tetra-cis-lycopene + 2 2-Demethylmenaquinol 8 (rxn37129; gapfilling)
9,9'-Di-cis-zeta-carotene + 2 Ubiquinone-8 <=> 7,9,7',9'-Tetra-cis-lycopene + 2 Ubiquinol-8 (rxn37130; gapfilling)
2 Ubiquinone-9 + 9,9'-Di-cis-zeta-carotene <=> 7,9,7',9'-Tetra-cis-lycopene + 2 ubiquinol(9) (rxn37131; gapfilling)
2 Ubidecarenone + 9,9'-Di-cis-zeta-carotene <=> 7,9,7',9'-Tetra-cis-lycopene + 2 ubiquinol(10) (rxn37132; gapfilling)
H2O + beta-D-glucopyranoside, 2-[[[(1-hydroxy-6-oxo-2-cyclohexen-1-yl)carbonyl]oxy]methyl]phenyl => beta-D-Glucose + 2-cyclohexene-1-carboxylic acid, 1-hydroxy-6-oxo-, (2-hydroxyphenyl)methyl ester (rxn37150; gapfilling)
O2 + 2 Ubiquinol-8 => 2 H2O + 2 Ubiquinone-8 (rxn37154; gapfilling)
O2 + 2 ubiquinol(9) => 2 H2O + 2 Ubiquinone-9 (rxn37155; gapfilling)
O2 + 2 ubiquinol(10) => 2 H2O + 2 Ubidecarenone (rxn37156; gapfilling)
4-Oxalocrotonate <=> (3E)-2-oxohex-3-enedioate (rxn37160; gapfilling)
NAD + dTDP-4-oxo-2,6-dideoxy-alpha-D-glucose <=> NADH + H+ + dTDP 1-ester with (6R)-5,6-dihydro-4-hydroxy-6-methyl-5-oxo-2H-pyran (rxn37161; gapfilling)
NADP + CoA + hexanal <=> NADPH + H+ + Hexanoyl-CoA (rxn37162; gapfilling)
NAD + CoA + hexanal <=> NADH + H+ + Hexanoyl-CoA (rxn37163; gapfilling)
NADPH + H+ + 4-Hydroxybutyryl-CoA <=> NADP + CoA + 4-hydroxybutanal (rxn37164; gapfilling)
NADH + H+ + 4-Hydroxybutyryl-CoA <=> NAD + CoA + 4-hydroxybutanal (rxn37165; gapfilling)
NADPH + H+ + 4-hydroxybutanal <=> NADP + 1,4 butylene glycol (rxn37166; gapfilling)
NADH + H+ + 4-hydroxybutanal <=> NAD + 1,4 butylene glycol (rxn37167; gapfilling)
NADPH + H+ + 5-keto-4-deoxyuronate <=> NADP + 2-keto-3-deoxygluconate (rxn37174; gapfilling)
NADH + H+ + 5-keto-4-deoxyuronate <=> NAD + 2-keto-3-deoxygluconate (rxn37175; gapfilling)
NADPH + H+ + CDP-D-xylulose <=> NADP + CDP-D-arabinitol (rxn37179; gapfilling)
NADH + H+ + CDP-D-xylulose <=> NAD + CDP-D-arabinitol (rxn37180; gapfilling)
NADH + H+ + 2 Farnesyldiphosphate => NAD + 2 PPi + Supraene (rxn37182; gapfilling)
L-Serine + phosphatidylethanolamine (dioctadecanoyl, n-C18:0) <=> Aminoethanol + phosphatidylserine (dioctadecanoyl, n-C18:0) (rxn37192; gapfilling)
L-Serine + 1,2-dipalmitoyl-phosphatidyl-ethanolamine <=> Aminoethanol + 1,2-dipalmitoyl-phosphatidylserine (rxn37193; gapfilling)
Palmitoyl-CoA + 1-Palmitoylglycerol 3-phosphate => CoA + dipalmitoyl phosphatidate (rxn37217; gapfilling)
strcoa + 1-octadecanoyl-sn-glycerol 3-phosphate => CoA + distearoyl phosphatidate (rxn37219; gapfilling)
NAD + 5,10-Methylenetetrahydromethanopterin <=> NADH + 5,10-Methenyltetrahydromethanopterin (rxn37236; gapfilling)
O2 + 16-Hydroxypalmitate => H2O2 + 16-Oxo-palmitate (rxn37246; gapfilling)
O2 + 18-Hydroxyoleate => H2O2 + 18-Oxooleate (rxn37247; gapfilling)
O2 + 22-Hydroxydocosanoate => H2O2 + 22-Oxo-docosanoate (rxn37248; gapfilling)
CDPcholine + 1,2-dipalmitoylglycerol => CMP + H+ + 1,2-dihexadecanoyl-sn-glycero-3-phosphocholine (rxn37255; gapfilling)
NADPH + O2 + H+ + Carnitine => H2O + NADP + (CH3)3N + D,L-malic semialdehyde (rxn37257; gapfilling)
NADH + O2 + H+ + Carnitine => H2O + NAD + (CH3)3N + D,L-malic semialdehyde (rxn37258; gapfilling)
NADPH + O2 + H+ + D-Carnitine => H2O + NADP + (CH3)3N + D,L-malic semialdehyde (rxn37259; gapfilling)
NADH + O2 + H+ + D-Carnitine => H2O + NAD + (CH3)3N + D,L-malic semialdehyde (rxn37260; gapfilling)
H2O + NADP + D,L-malic semialdehyde <=> NADPH + 2 H+ + L-Malate (rxn37261; gapfilling)
H2O + NAD + D,L-malic semialdehyde <=> NADH + 2 H+ + L-Malate (rxn37262; gapfilling)
ADPglucose + beta-D-Fructose <=> ADP + H+ + Sucrose (rxn37263; gapfilling)
ADPglucose + beta-D-fructopyranose <=> ADP + H+ + Sucrose (rxn37264; gapfilling)
CDP-glucose + beta-D-Fructose <=> H+ + Sucrose + CDP (rxn37265; gapfilling)
UDP-glucose + beta-D-Fructose <=> UDP + H+ + Sucrose (rxn37266; gapfilling)
GDP-glucose + beta-D-Fructose <=> GDP + H+ + Sucrose (rxn37267; gapfilling)
CDP-glucose + beta-D-fructopyranose <=> H+ + Sucrose + CDP (rxn37268; gapfilling)
GDP-glucose + beta-D-fructopyranose <=> GDP + H+ + Sucrose (rxn37270; gapfilling)
NADH + O2 + H+ + indol => H2O + NAD + Indolin-2-one (rxn37271; gapfilling)
NADH + O2 + H+ + Indolin-2-one => H2O + NAD + Dioxindole (rxn37272; gapfilling)
NADH + O2 + H+ + Dioxindole => H2O + NAD + HBOA (rxn37273; gapfilling)
NADH + O2 + H+ + HBOA => H2O + NAD + DIBOA (rxn37274; gapfilling)
H+ + Dihydrolipoate + ribose-1-arsenate <=> Arsenite + (R)-Lipoic acid + beta-D-Ribofuranose (rxn37275; gapfilling)
UDP-glucose + DIBOA <=> UDP + H+ + (2R)-4-hydroxy-3-oxo-3,4-dihydro-2H-1,4-benzoxazin-2-yl beta-D-glucopyranoside (rxn37276; gapfilling)
Phosphate + UDP-L-arabinofuranose => UDP + H+ + beta-L-Arabinose 1-phosphate (rxn37281; gapfilling)
NAD + Sorbitol <=> NADH + H+ + beta-D-Fructose (rxn37282; gapfilling)
(R)-3-hydroxydecanoyl-CoA <=> H2O + (2E)-Decenoyl-CoA (rxn37285; gapfilling)
ATP + CoA + Arachidic acid => PPi + AMP + Icosanoyl-CoA (rxn37323; gapfilling)
ATP + CoA + Docosanoate => PPi + AMP + Behenoyl-CoA (rxn37324; gapfilling)
UDP-glucose + IdB 1027 <=> UDP + H+ + cyanidin 5-O-beta-D-glucoside (rxn37342; gapfilling)
UDP-glucose + cyanidin 5-O-beta-D-glucoside <=> UDP + cyanidin-3,5-diglucoside (rxn37343; gapfilling)
ATP + NADPH + H+ + 2,4-substituted-furan phosphate <=> NADP + ADP + Phosphate + 2-furaldehyde phosphate (rxn37347; gapfilling)
ATP + NADH + H+ + 2,4-substituted-furan phosphate <=> NAD + ADP + Phosphate + 2-furaldehyde phosphate (rxn37348; gapfilling)
NADH + O2 + H+ + PNP <=> H2O + NAD + Nitrite + Chinone (rxn37365; gapfilling)
NADP + alpha-L-Arabinose <=> NADPH + H+ + L-Arabinono-1,4-lactone (rxn37370; gapfilling)
NADP + beta-L-Arabinose <=> NADPH + H+ + L-Arabinono-1,4-lactone (rxn37371; gapfilling)
H2O + NAD + 2,5-Dioxopentanoate <=> NADH + 2-Oxoglutarate + 2 H+ (rxn37372; gapfilling)
NADPH + O2 + H+ + GIPA => H2O + NADP + GALO (rxn37378; gapfilling)
NADH + O2 + H+ + GIPA => H2O + NAD + GALO (rxn37379; gapfilling)
NADP + L-2-aminopropan-1-ol <=> NADPH + H+ + L-2-aminopropionaldehyde (rxn37380; gapfilling)
NAD + L-2-aminopropan-1-ol <=> NADH + H+ + L-2-aminopropionaldehyde (rxn37381; gapfilling)
H2O + NADP + L-2-aminopropionaldehyde <=> NADPH + L-Alanine + 2 H+ (rxn37382; gapfilling)
H2O + NAD + L-2-aminopropionaldehyde <=> NADH + L-Alanine + 2 H+ (rxn37383; gapfilling)
NADPH + H+ + GDP-4-dehydro-3,6-dideoxymannose <=> NADP + GDP-L-colitose (rxn37384; gapfilling)
NADH + H+ + GDP-4-dehydro-3,6-dideoxymannose <=> NAD + GDP-L-colitose (rxn37385; gapfilling)
UDP-glucose + Oleanoic acid 3-O-glucuronide <=> UDP + oleanolate 3-beta-D-glucuronoside-28-glucoside (rxn37387; gapfilling)
UDP-glucose + oleanolate 3-beta-D-glucuronoside-(3,1)-galactoside <=> UDP + oleanolate 3-beta-D-glucuronoside-(3,1)-galactoside-28-glucoside (rxn37388; gapfilling)
UDP-glucose + oleanolate-3-beta-D-glucuronoside-(3,1)-galactoside-(4,1)-glucoside <=> UDP + oleanolate-3-beta-D-glucuronoside-(3,1)-galactoside-(4,1)-glucoside-28-glucoside (rxn37389; gapfilling)
UDP-glucose + oleanolate 3-beta-D-glucuronoside-(3,1)-galactoside-28-glucoside <=> UDP + H+ + oleanolate-3-beta-D-glucuronoside-(3,1)-galactoside-(4,1)-glucoside-28-glucoside (rxn37390; gapfilling)
UDP-glucose + oleanolate 3-beta-D-glucuronoside-(3,1)-galactoside <=> UDP + H+ + oleanolate-3-beta-D-glucuronoside-(3,1)-galactoside-(4,1)-glucoside (rxn37391; gapfilling)
UDP-glucose + (3-beta,4-alpha)-3,23-Dihydroxyolean-12-en-28-oic acid <=> UDP + H+ + 3-Glc-hederagenin (rxn37397; gapfilling)
UDP-glucose + (3-beta,4-alpha)-3,23-Dihydroxyolean-12-en-28-oic acid <=> UDP + 28-Glc-hederagenin (rxn37398; gapfilling)
NADPH + O2 + H+ + phenazine-1-carboxylic acid => H2O + NADP + 1-phenazinecarboxylic acid, 2-hydroxy (rxn37404; gapfilling)
NADH + O2 + H+ + phenazine-1-carboxylic acid => H2O + NAD + 1-phenazinecarboxylic acid, 2-hydroxy (rxn37405; gapfilling)
UDP-glucose + Trichloroethanol <=> UDP + H+ + trichloroethanol glucoside (rxn37407; gapfilling)
NADPH + O2 + H+ + 2-methylbutyronitrile => H2O + NADP + (2R)-2-Hydroxy-2-methylbutanenitrile (rxn37423; gapfilling)
NADH + O2 + H+ + Linoleate => H2O + NAD + Vernolic acid (rxn37426; gapfilling)
UDP-glucose + 4-Amino-2,6-dinitrotoluene => UDP + H+ + 4-ADNT glucoside (rxn37430; gapfilling)
UDP-glucose + galactosyl-glucosyl-(heptosyl)3-Kdo2-lipid A-bisphosphate <=> UDP + H+ + galactosyl-(glucosyl)2-(heptosyl)3-Kdo2-lipid A-bisphosphate (rxn37437; gapfilling)
UDP-glucose + galactosyl-(glucosyl)2-(heptosyl)3-Kdo2-lipid A-bisphosphate <=> UDP + H+ + galactosyl-(glucosyl)3-(heptosyl)3-Kdo2-lipid A-bisphosphate (rxn37438; gapfilling)
H2O + D-fructose-1-phosphate <=> Phosphate + beta-D-Fructose (rxn37439; gapfilling)
Glycerol-3-phosphate + Ubiquinone-9 => Glycerone-phosphate + ubiquinol(9) (rxn37440; gapfilling)
Glycerol-3-phosphate + Ubidecarenone => Glycerone-phosphate + ubiquinol(10) (rxn37441; gapfilling)
Glycerol-3-phosphate + Vitamin K1 => Glycerone-phosphate + Phytonadiol (rxn37445; gapfilling)
NADPH + O2 + H+ + 4,4-Dimethyl-5alpha-cholesta-8-en-3beta-ol => H2O + NADP + 4alpha-hydroxymethyl-4beta-methyl-5alpha-cholesta-8-en-3beta-ol (rxn37461; gapfilling)